Disease: Ribose 5-phosphate isomerase deficiency
KEGG disease H01135
Category: Inherited metabolic disease; Nervous system disease

Ribose 5-phosphate isomerase (RPI) deficiency is a very rare enzymopathy of the pentose phosphate pathway with one sole diagnosed case. The patient presented with progressive leukoencephalopathy and peripheral neuropathy. Systematic metabolic profiling identified elevated levels of arabitol and ribitol in affected brain regions and body fluids. RPI gene-sequence analysis revealed a frameshift and a missense mutation.

[Genes]
RPIA (ribose 5-phosphate isomerase A)

[Pathways]
Pentose phosphate pathway (hsa00030)

[Classification]
Human diseases > Congenital disorders of metabolism > Congenital disorders of nucleotide metabolism
Human diseases in ICD-11 classification > 05 Endocrine, nutritional or metabolic diseases > Metabolic disorders > Inborn errors of metabolism > 5C51  Inborn errors of carbohydrate metabolism

[Cross-references]
ICD-11: 5C51.0
MeSH: C563212
OMIM: 608611

[References]
Wamelink MM et al. The difference between rare and exceptionally rare: molecular characterization of ribose 5-phosphate isomerase deficiency. J Mol Med (Berl) 88:931-9 (2010) doi:10.1007/s00109-010-0634-1
Huck JH et al. Ribose-5-phosphate isomerase deficiency: new inborn error in the pentose phosphate pathway associated with a slowly progressive leukoencephalopathy. Am J Hum Genet 74:745-51 (2004) doi:10.1086/383204
